MAPK14 (Homo sapiens): relations recorded in Comparative Toxicogenomics Database
Gene-to-gene relations here were derived automatically, often by joining two papers through a shared chemical. They need not mean that one gene acts on the other.

MAPK14 catalyses a step that precedes the step catalysed by ABCB1 [PMID 14592955, 22464980]; AGT [PMID 11549694, 12088862, 14592955, 19371736, 20175999, 22100847 and 1 more]; KCNJ5 [PMID 14592955, 22798349]; NPPA [PMID 2434734, 2931268, 14592955].
MAPK14 changes the state of BAD; BCL2 [PMID 9312139, 9735392, 10567572, 10669763, 10766756, 11077443 and 19 more]; CASP3 [PMID 14970175, 18790767, 29414778, 33176141, 36176197]; CCNB1 [PMID 17373649, 22230261]; CDC20 [PMID 20054826]; CDK1 [PMID 22230261]; CXCL8 [PMID 23851002]; EIF4E [PMID 9155017, 12781867, 18056468, 18299328]; EIF4G1 [PMID 12781867]; FN1 [PMID 21829520]; IL1B [PMID 23851002]; IL6 [PMID 23851002]; MAPK1 [PMID 26332055]; MAPK3 [PMID 26332055]; MKNK1 [PMID 16982703, 17130135, 17590453, 17689282, 18299328, 19574459 and 3 more]; MKNK2 [PMID 18299328]; MMP2 [PMID 26332055]; NR3C1 [PMID 11861974, 12000743, 12351702, 14592955, 15774500, 15817653 and 35 more]; NR3C2 [PMID 14592955, 15362971, 15761029, 17105867, 22074142, 22798426 and 1 more]; STAT3 [PMID 7543024, 8782827, 9153303, 9305919, 10201984, 10521505 and 189 more]; TSG101 [PMID 14592955, 22798426].
MAPK14 controls expression of ABCC3 [PMID 27507784]; ACTA2 [PMID 21829520]; BCL2 [PMID 19540902]; BCL2L1 [PMID 19540902]; CCNB1 [PMID 22230261]; CDC25C [PMID 22230261]; CDH1 [PMID 21829520]; CDK1 [PMID 22230261]; CXCL8 [PMID 20143454, 23851002]; DUSP6 [PMID 18314537]; GDF15 [PMID 21097678]; HMOX1 [PMID 18357586, 26275128]; IL6 [PMID 20143454, 23851002]; KRT20 [PMID 21829520]; MMP2 [PMID 27807932]; MMP9 [PMID 27807932]; NGFR [PMID 18056468]; NOS2 [PMID 9647257, 19549798]; PTGS2 [PMID 9582321, 19549798]; SNAI1 [PMID 18791200, 21829520]; TNF [PMID 20143454, 23851002]; TP53 [PMID 21548882]; VIM [PMID 21829520].
MAPK14 controls production of aldosterone [PMID 14592955].
MAPK14 has its expression controlled by IL18; PPARG [PMID 16197558].
MAPK14 has its state changed by ARHGEF2 [PMID 22226621]; DUSP1 [PMID 21911040]; FGF2; IL1A [PMID 14742690]; IL1B; NFKBIA [PMID 22342292]; NOX4 [PMID 20018284]; PPM1D [PMID 18482988]; RHOA [PMID 22226621]; SET [PMID 36534342]; SOD1 [PMID 14962975]; TNF.
MAPK14 is affected by (-)-anisomycin [PMID 15961565, 16364386]; (-)-epigallocatechin 3-gallate [PMID 16463383, 22079256, 35701726]; (R,R,R)-alpha-tocopherol [PMID 12684028, 14645110]; 1-chloro-2,4-dinitrobenzene [PMID 15737199]; 1-fluoro-2,4-dinitrobenzene [PMID 19427879]; 1-nitropyrene [PMID 37993079]; 17beta-estradiol [PMID 15955695, 22217510]; 2,3,7,8-tetrachlorodibenzodioxine [PMID 20702593, 33387578]; 2,4-dinitroiodobenzene [PMID 19427879]; 4,4'-sulfonyldiphenol [PMID 34186270]; 4-hydroxynon-2-enal [PMID 12684028, 16322078]; 4-hydroxyphenyl retinamide [PMID 16407847]; Arsenic [PMID 25304211, 33736254]; Arsenic Trioxide [PMID 12239215, 14610070, 14729614, 16818652, 16972261, 17237268 and 2 more]; Benzo[a]pyrene-7,8-diol [PMID 15698582]; Benzo[k]fluoranthene [PMID 21635667]; CGP 52608 [PMID 28238834]; Chitosamine [PMID 19626664]; D-glucitol [PMID 15362974]; DDT [PMID 14604893]; Dasatinib; Dictamnine [PMID 30266538]; Geraniin [PMID 27097871]; Glucosamine [PMID 19626664]; Glucose [PMID 17309078, 20200188].
MAPK14 is affected by Indeno[1,2,3-cd]pyrene [PMID 21635667]; L-ascorbic acid [PMID 16407847]; Lactic Acid [PMID 30851411]; ML-7 [PMID 26446980]; Manganese [PMID 17043766]; N(alpha)-methyl-L-tryptophan [PMID 31054353]; N-acetyl-L-cysteine [PMID 12684028, 14729614, 15650392, 17237268, 18703135, 19767766 and 2 more]; N-formyl-L-methionyl-L-leucyl-L-phenylalanine [PMID 17406807]; N-methyl-N'-nitro-N-nitrosoguanidine [PMID 22001597]; Omeprazole [PMID 17406807]; PhIP [PMID 20702593]; Resveratrol [PMID 18089832, 23557933]; S-butyl-DL-homocysteine (S,R)-sulfoximine [PMID 17191120]; SB 203580 [PMID 9647221, 10620750, 10998351, 11012613, 14610070, 14685156 and 29 more]; SB-202190 [PMID 10998351, 15249425, 16046226]; SU5402 [PMID 15631803]; Salinomycin [PMID 19682730]; Silver [PMID 22342292]; Triptolide [PMID 17507666]; U0126 [PMID 10998351, 14592955, 28087840]; VX-745 [PMID 28629242]; Y-27632 [PMID 22226621]; acetylsalicylic acid [PMID 14742690]; acrolein [PMID 11329622, 11504702, 12487375, 17196791, 18951912, 29964147]; aflatoxin B1 [PMID 30157460].
MAPK14 is affected by all-trans-retinoic acid [PMID 15498508, 23724009, 33167477]; allopurinol [PMID 15650392]; alvocidib [PMID 15634644]; anthra[1,9-cd]pyrazol-6(2H)-one [PMID 15964311]; antimycin A [PMID 15650392]; arsenite(3-) [PMID 17038550, 36534342]; asbestos [PMID 10660835]; atorvastatin [PMID 19767766, 20018284, 20305681]; aucubin [PMID 29408431]; benzene [PMID 33064461]; benzo[a]pyrene [PMID 15698582, 20702593, 26314263]; benzo[a]pyrene diol epoxide I [PMID 15698582]; bisphenol A [PMID 31601247, 34186270]; bortezomib [PMID 12893773]; bromobenzene [PMID 19427879]; bupropion [PMID 21354251]; cadmium atom [PMID 17335952, 20232314, 35301059]; cadmium dichloride [PMID 16264267, 17027146, 18348256, 18703135, 19757093, 21219922 and 6 more]; cadmium selenide [PMID 22342292]; calcitriol [PMID 19748465]; cannabidiol [PMID 27714895, 27932991, 28025562, 32553926]; capsaicin [PMID 21745629]; carbamazepine [PMID 24752500]; celecoxib [PMID 16463383]; chloroquine [PMID 35302183].
MAPK14 is affected by chlorpromazine [PMID 15924885]; chromium(6+) [PMID 17045426]; chrysophanol [PMID 30300626]; ciglitazone [PMID 16197558]; cinnamaldehyde [PMID 15964311]; cisplatin [PMID 22006019, 35304134, 37087747]; cobalt dichloride [PMID 26314263]; copper(II) sulfate [PMID 19549813]; crocidolite asbestos [PMID 14962975, 17191120, 17507666, 18314537]; curcumin [PMID 17151092, 31521693]; cycloheximide [PMID 17507666]; cyclophosphamide [PMID 16322899]; deoxynivalenol [PMID 16364386, 20702593]; desipramine [PMID 18986328]; dexamethasone [PMID 11012613, 15817653, 20002897]; dibenziodolium [PMID 19767766]; diclofenac [PMID 24752500]; diethylstilbestrol [PMID 36621641]; dioxygen [PMID 30266538]; doramapimod [PMID 28629242]; doxorubicin [PMID 15494689, 15557793, 15767673, 15870702, 16213474, 16322899 and 3 more]; emetine [PMID 16364386]; emodin [PMID 14729614]; endosulfan [PMID 22146149]; esculetin [PMID 16051289].
MAPK14 is affected by etacrynic acid [PMID 14556662]; ethylene glycol bis(2-aminoethyl)tetraacetic acid [PMID 21544200]; ferric ammonium citrate [PMID 17191120]; formaldehyde [PMID 15737199, 36534342]; fullerene [PMID 22342292]; fulvestrant [PMID 31601247]; hemin [PMID 18215737]; hexadecanoic acid [PMID 21745629, 33736254]; homocysteine [PMID 19767766, 20018284, 20305681]; hydrogen peroxide [PMID 12684028, 15650392, 16284289, 19010997, 31521693]; hydroquinone [PMID 35302183]; iohexol [PMID 29705293]; iopamidol [PMID 29705293]; ivermectin [PMID 32959892]; ketoconazole [PMID 36621641]; lipopolysaccharide [PMID 10704466, 14997032, 15778123, 15933225, 16023107, 16899239 and 10 more]; lycopene [PMID 16886892, 17337101]; malvidin [PMID 15964118]; manganese(II) chloride [PMID 15737199]; mercury dichloride [PMID 15585369]; metformin [PMID 29309887]; methotrexate [PMID 19100307]; methylmercury(1+) [PMID 26314263]; mitomycin C [PMID 20002897]; nickel atom [PMID 23195993].
MAPK14 is affected by nickel dichloride [PMID 15737199]; nickel sulfate [PMID 35499276]; norethisterone acetate [PMID 22217510]; ochratoxin A [PMID 26314263]; oleanolic acid [PMID 26612655]; paclitaxel [PMID 16051289, 29309887]; paracetamol [PMID 21420995]; phorbol 13-acetate 12-myristate [PMID 12781867, 14610070, 15949478, 16838270, 17309078]; phytosphingosine [PMID 17237268]; picoxystrobin [PMID 33512557]; polysaccharide [PMID 15894585]; potassium chromate [PMID 22079256]; procyanidin B1 [PMID 26037075]; protein kinase inhibitor [PMID 27807932]; pyrazoles [PMID 12534346]; pyrimidines [PMID 12534346]; quercetin [PMID 22197970]; reactive oxygen species [PMID 17237268]; rotenone [PMID 14976342, 15650392, 17324951, 19777565]; rottlerin [PMID 15949478]; salubrinal [PMID 21809093]; scullcapflavone II; silver molecular entity [PMID 29703973]; sodium arsenite [PMID 8971075, 9288946, 10704466, 15504454, 21642427, 22706169]; sodium dodecyl sulfate [PMID 15737199].
MAPK14 is affected by sorafenib [PMID 16985072]; sunitinib [PMID 31533062]; syringic acid [PMID 33759321]; talmapimod [PMID 16617327]; tamibarotene [PMID 15498508]; tamoxifen [PMID 14645110]; taurodeoxycholic acid [PMID 14762791]; telmisartan [PMID 22124178]; tert-butyl hydroperoxide [PMID 15336504, 27509014, 29432895]; tetrachloroethene [PMID 16010555]; tetraphene [PMID 21635667]; thalidomide [PMID 15858615]; thimerosal [PMID 15737199, 27188386]; titanium dioxide [PMID 22342292]; tributylstannane [PMID 26314263]; trichostatin A [PMID 21911040, 28542535]; trifluoperazine [PMID 21544200]; tyrphostin AG 1478 [PMID 11329622]; valproic acid [PMID 25979313, 29501571]; vanadyl sulfate [PMID 16330358]; vorinostat [PMID 12893773]; xanthohumol [PMID 35229981].
MAPK14 is in a complex with RORA; SET.